KIFC3: pathway-derived functional interactions
Reactome functional interaction network. Organism: Homo sapiens.

- KIFC3 is acted on by [activation] CDH1, CTNNA1, CTNNB1, CTNND1.